Organism: Homo sapiens
Source: Phospho.ELM

Substrates and sites (4):
- ADRB2 (adrenoceptor beta 2): S355 SSLKAYGNGYSSNGNTGEQSG; S356 SLKAYGNGYSSNGNTGEQSGY; PMID 14722251
- CCR5 (C-C motif chemokine receptor 5): S336 IFQQEAPERASSVYTRSTGEQ; S337 FQQEAPERASSVYTRSTGEQE; S342 PERASSVYTRSTGEQEISVGL; S349 YTRSTGEQEISVGL; PMID 10085131, 12403770
- CHRM2 (cholinergic receptor muscarinic 2): S232 KEPVANQDPVSPSLVQGRIVK; S234 PVANQDPVSPSLVQGRIVKPN; S250 IVKPNNNNMPSSDDGLEHNKI; S251 VKPNNNNMPSSDDGLEHNKIQ; T271 QNGKAPRDPVTENCVQGEEKE; S282 ENCVQGEEKESSNDSTSVSAV; S283 NCVQGEEKESSNDSTSVSAVA; S286 QGEEKESSNDSTSVSAVASNM; T287 GEEKESSNDSTSVSAVASNMR; S288 EEKESSNDSTSVSAVASNMRD; S290 KESSNDSTSVSAVASNMRDDE; S294 NDSTSVSAVASNMRDDEITQD; T302 VASNMRDDEITQDENTVSTSL; T307 RDDEITQDENTVSTSLGHSKD; S309 DEITQDENTVSTSLGHSKDEN; T310 EITQDENTVSTSLGHSKDENS; S311 ITQDENTVSTSLGHSKDENSK; PMID 8132675
- MC4R (melanocortin 4 receptor): T312 YALRSQELRKTFKEIICCYPL; S329 CYPLGGLCDLSSRY; S330 YPLGGLCDLSSRY; PMID 12639913

Kinase or kinase group: GRK group
